RHEA:64088: holo-[ACP] + 9 malonyl-CoA + acetyl-CoA + 9 H(+) = 3-(2,4-dioxopentyl)-3,6,8,9-tetrahydroxy-1-oxo-1,2,3,4-tetrahydroanthracene-2-carboxyl-[ACP] + 9 CO2 + 10 CoA + 2 H2O

Left side:
- holo-[ACP]: GENERIC:9685; reactive part O-(pantetheine-4'-phosphoryl)-L-serine residue (CHEBI:64479)
- acetyl-CoA [acetyl-CoA(4−)]: CHEBI:57288; formula C23H34N7O17P3S, charge -4; SMILES CC(=O)SCCNC(=O)CCNC(=O)[C@H](O)C(C)(C)COP(=O)([O-])OP(=O)([O-])OC[C@H]1O[C@@H](n2cnc3c(N)ncnc32)[C@H](O)[C@@H]1OP(=O)([O-])[O-]
- 9 x malonyl-CoA [malonyl-CoA(5−)]: CHEBI:57384; formula C24H33N7O19P3S, charge -5; SMILES CC(C)(COP(=O)([O-])OP(=O)([O-])OC[C@H]1O[C@@H](n2cnc3c(N)ncnc32)[C@H](O)[C@@H]1OP(=O)([O-])[O-])[C@@H](O)C(=O)NCCC(=O)NCCSC(=O)CC(=O)[O-]
- 9 x H(+) [hydron]: CHEBI:15378; formula H, charge 1; SMILES [H+]
Right side:
- 3-(2,4-dioxopentyl)-3,6,8,9-tetrahydroxy-1-oxo-1,2,3,4-tetrahydroanthracene-2-carboxyl-[ACP]: GENERIC:16518; reactive part O-(S-3-(2,4-dioxopentyl)-3,6,8,9-tetrahydroxy-1-oxo-1,2,3,4-tetrahydroanthracene-2-carboxylpantetheine-4'-phosphoryl)-L-serine residue (CHEBI:149687)
- 9 x CO2 [carbon dioxide]: CHEBI:16526; formula CO2, charge 0; SMILES O=C=O
- 10 x CoA [coenzyme A(4−)]: CHEBI:57287; formula C21H32N7O16P3S, charge -4; SMILES CC(C)(COP(=O)([O-])OP(=O)([O-])OC[C@H]1O[C@@H](n2cnc3c(N)ncnc32)[C@H](O)[C@@H]1OP(=O)([O-])[O-])[C@@H](O)C(=O)NCCC(=O)NCCS
- 2 x H2O [water]: CHEBI:15377; formula H2O, charge 0; SMILES O
Reaction SMILES (left to right): *N[C@@H](COP(=O)([O-])OCC(C)(C)[C@@H](O)C(=O)NCCC(=O)NCCS)C(*)=O.CC(C)(COP(=O)([O-])OP(=O)([O-])OC[C@H]1O[C@@H](N2C=NC3=C2N=CN=C3N)[C@H](O)[C@@H]1OP(=O)([O-])[O-])[C@@H](O)C(=O)NCCC(=O)NCCSC(=O)CC(=O)[O-].CC(C)(COP(=O)([O-])OP(=O)([O-])OC[C@H]1O[C@@H](N2C=NC3=C2N=CN=C3N)[C@H](O)[C@@H]1OP(=O)([O-])[O-])[C@@H](O)C(=O)NCCC(=O)NCCSC(=O)CC(=O)[O-].CC(C)(COP(=O)([O-])OP(=O)([O-])OC[C@H]1O[C@@H](N2C=NC3=C2N=CN=C3N)[C@H](O)[C@@H]1OP(=O)([O-])[O-])[C@@H](O)C(=O)NCCC(=O)NCCSC(=O)CC(=O)[O-].CC(C)(COP(=O)([O-])OP(=O)([O-])OC[C@H]1O[C@@H](N2C=NC3=C2N=CN=C3N)[C@H](O)[C@@H]1OP(=O)([O-])[O-])[C@@H](O)C(=O)NCCC(=O)NCCSC(=O)CC(=O)[O-].CC(C)(COP(=O)([O-])OP(=O)([O-])OC[C@H]1O[C@@H](N2C=NC3=C2N=CN=C3N)[C@H](O)[C@@H]1OP(=O)([O-])[O-])[C@@H](O)C(=O)NCCC(=O)NCCSC(=O)CC(=O)[O-].CC(C)(COP(=O)([O-])OP(=O)([O-])OC[C@H]1O[C@@H](N2C=NC3=C2N=CN=C3N)[C@H](O)[C@@H]1OP(=O)([O-])[O-])[C@@H](O)C(=O)NCCC(=O)NCCSC(=O)CC(=O)[O-].CC(C)(COP(=O)([O-])OP(=O)([O-])OC[C@H]1O[C@@H](N2C=NC3=C2N=CN=C3N)[C@H](O)[C@@H]1OP(=O)([O-])[O-])[C@@H](O)C(=O)NCCC(=O)NCCSC(=O)CC(=O)[O-].CC(C)(COP(=O)([O-])OP(=O)([O-])OC[C@H]1O[C@@H](N2C=NC3=C2N=CN=C3N)[C@H](O)[C@@H]1OP(=O)([O-])[O-])[C@@H](O)C(=O)NCCC(=O)NCCSC(=O)CC(=O)[O-].CC(C)(COP(=O)([O-])OP(=O)([O-])OC[C@H]1O[C@@H](N2C=NC3=C2N=CN=C3N)[C@H](O)[C@@H]1OP(=O)([O-])[O-])[C@@H](O)C(=O)NCCC(=O)NCCSC(=O)CC(=O)[O-].CC(=O)SCCNC(=O)CCNC(=O)[C@H](O)C(C)(C)COP(=O)([O-])OP(=O)([O-])OC[C@H]1O[C@@H](N2C=NC3=C2N=CN=C3N)[C@H](O)[C@@H]1OP(=O)([O-])[O-].[H+].[H+].[H+].[H+].[H+].[H+].[H+].[H+].[H+]>>*N[C@@H](COP(=O)([O-])OCC(C)(C)[C@@H](O)C(=O)NCCC(=O)NCCSC(=O)C1C(=O)C2=C(O)C3=C(C=C(O)C=C3O)C=C2CC1(O)CC(=O)CC(C)=O)C(*)=O.O=C=O.O=C=O.O=C=O.O=C=O.O=C=O.O=C=O.O=C=O.O=C=O.O=C=O.CC(C)(COP(=O)([O-])OP(=O)([O-])OC[C@H]1O[C@@H](N2C=NC3=C2N=CN=C3N)[C@H](O)[C@@H]1OP(=O)([O-])[O-])[C@@H](O)C(=O)NCCC(=O)NCCS.CC(C)(COP(=O)([O-])OP(=O)([O-])OC[C@H]1O[C@@H](N2C=NC3=C2N=CN=C3N)[C@H](O)[C@@H]1OP(=O)([O-])[O-])[C@@H](O)C(=O)NCCC(=O)NCCS.CC(C)(COP(=O)([O-])OP(=O)([O-])OC[C@H]1O[C@@H](N2C=NC3=C2N=CN=C3N)[C@H](O)[C@@H]1OP(=O)([O-])[O-])[C@@H](O)C(=O)NCCC(=O)NCCS.CC(C)(COP(=O)([O-])OP(=O)([O-])OC[C@H]1O[C@@H](N2C=NC3=C2N=CN=C3N)[C@H](O)[C@@H]1OP(=O)([O-])[O-])[C@@H](O)C(=O)NCCC(=O)NCCS.CC(C)(COP(=O)([O-])OP(=O)([O-])OC[C@H]1O[C@@H](N2C=NC3=C2N=CN=C3N)[C@H](O)[C@@H]1OP(=O)([O-])[O-])[C@@H](O)C(=O)NCCC(=O)NCCS.CC(C)(COP(=O)([O-])OP(=O)([O-])OC[C@H]1O[C@@H](N2C=NC3=C2N=CN=C3N)[C@H](O)[C@@H]1OP(=O)([O-])[O-])[C@@H](O)C(=O)NCCC(=O)NCCS.CC(C)(COP(=O)([O-])OP(=O)([O-])OC[C@H]1O[C@@H](N2C=NC3=C2N=CN=C3N)[C@H](O)[C@@H]1OP(=O)([O-])[O-])[C@@H](O)C(=O)NCCC(=O)NCCS.CC(C)(COP(=O)([O-])OP(=O)([O-])OC[C@H]1O[C@@H](N2C=NC3=C2N=CN=C3N)[C@H](O)[C@@H]1OP(=O)([O-])[O-])[C@@H](O)C(=O)NCCC(=O)NCCS.CC(C)(COP(=O)([O-])OP(=O)([O-])OC[C@H]1O[C@@H](N2C=NC3=C2N=CN=C3N)[C@H](O)[C@@H]1OP(=O)([O-])[O-])[C@@H](O)C(=O)NCCC(=O)NCCS.CC(C)(COP(=O)([O-])OP(=O)([O-])OC[C@H]1O[C@@H](N2C=NC3=C2N=CN=C3N)[C@H](O)[C@@H]1OP(=O)([O-])[O-])[C@@H](O)C(=O)NCCC(=O)NCCS.[H]O[H].[H]O[H]
Status: approved, chemically balanced.

Enzymes curated in Swiss-Prot (2 proteins, 2 organisms):
- Aspergillus niger: adaA, Non-reducing polyketide synthase adaA (G3KLH6; physiological direction left-to-right; experimental; PMID:21866960)
- Aspergillus niger (strain ATCC MYA-4892 / CBS 513.88 / FGSC A1513): adaA, Non-reducing polyketide synthase adaA (A2QX22; physiological direction left-to-right; experimental; PMID:21866960)

Literature: PMID:21866960
